Caption: Schematic representation of mechanism by which C-B and C-I inhibits colon cancer tumor growth.
Paper: Cucurbitacin B and I inhibits colon cancer growth by targeting the Notch signaling pathway. Prasad Dandawate, et al. Sci Rep. 2020;10:1290. PMC6987129, F8
Pathway figure: Mechanism by which C-B and C-I inhibits colon cancer tumor growth
